Aluminoparaaminosalicylate calcium
KEGG compound C13104
Also called: Alumino-p-aminosalicylic acid calcium salt

Properties
* Formula: (C7H5NO3)2. Al. H2O. OH. Ca
* Exact mass: 404.0113
* Mol weight: 404.3212

Cross-references
* CAS: 14641-21-5
* PubChem: 585168
* ChEBI: 31193
* NIKKAJI: J2.222.281C
